MNXR186671: reaction in the MetaNetX namespace

Reaction: CPD-12087 + AMP = L-cysteinyl-5'-AMP + ACP
Not balanced or not checked.
Compounds:
- CPD-12087 (MNXM6223; seedM:cpd23227), C17H32N4O9PS2*2, charge 1, SMILES [*][NH2+][C@@H](COP(=O)([O-])OCC(C)(C)[C@@H](O)C(=O)NCCC(=O)NCCSC(=O)[C@@H]([NH3+])CS)C([*])=O
- AMP (MNXM728294; chebi:456215), C10H12N5O7P, charge -2, SMILES NC1=NC=NC2=C1N=CN2[C@@H]1O[C@H](COP(=O)([O-])[O-])[C@@H](O)[C@H]1O
- L-cysteinyl-5'-AMP (MNXM7232; chebi:144924), C13H19N6O8PS, charge 0, SMILES NC1=NC=NC2=C1N=CN2[C@@H]1O[C@H](COP(=O)([O-])OC(=O)[C@@H]([NH3+])CS)[C@@H](O)[C@H]1O
- ACP (MNXM740696; seedM:cpd11493)

The same reaction in each source database:
- ModelSEED rxn46070: ACP + cysteine-AMP = AMP + H+ + CPD-12087
